Organism: Homo sapiens

Regulation collected from pathway and interaction resources:
- [this gene product] ([this gene product]) acts on [this gene product] [Cellinker, ICELLNET, connectomeDB2020; PMID 32822567, 17363299]
- TIMD4 (T-cell immunoglobulin and mucin domain-containing protein 4) activates [this gene product] [SPIKE, Wojtowicz2020, connectomeDB2020; PMID 15793576, 28949386]
- CD300LF (CMRF35-like molecule 1) acts on [this gene product] [Cellinker, Wojtowicz2020; PMID 32822567]
- SLAMF6 (SLAM family member 6) acts on [this gene product] [Cellinker, Wojtowicz2020; PMID 32822567]
- TNFRSF10C (Tumor necrosis factor receptor superfamily member 10C) acts on [this gene product] [Cellinker, Wojtowicz2020; PMID 32822567]
- TYRO3 (Tyrosine-protein kinase receptor TYRO3) acts on [this gene product] [Cellinker, Wojtowicz2020; PMID 32822567]
- FOXP3 (Forkhead box protein P3) regulates transcription of [this gene product] [HTRIdb; PMID 20554955]
- STAT3 (Signal transducer and activator of transcription 3) induces transcription of [this gene product] [ExTRI, NTNU.Curated; PMID 24158981]
- Binding partners, no direction known: SEMA4A [HPRD, SPIKE; PMID 12893810, 16713569, 18617884]; UBQLN4 [HPRD, SPIKE; PMID 16713569]

Intercellular roles and location: adhesion, cell adhesion, cell surface, cell surface ligand, intracellular, ligand, plasma membrane, plasma membrane transmembrane, receptor, transmembrane, transmembrane predicted

Target: HAVCR1
Identifier: Q96D42
Protein name: Hepatitis A virus cellular receptor 1